Pathway figure: HAND2 Target Gene Regulatory Networks Control Atrioventricular Canal and Cardiac Valve Development
Paper: HAND2 Target Gene Regulatory Networks Control Atrioventricular Canal and Cardiac Valve Development. Frédéric Laurent, et al. Cell Rep. ;19(8):1602-1613. PMC5523860, F7
Text mining of the figure suggests these Homo sapiens genes: SNAI1, HAS2, TWIST1, HNRNPAB, MSX1, SOX9, HAND2

Caption: The HAND2 GRN was constructed using Ingenuity pathway analysis in combination with manual annotation (). Arrows indicate transcriptional up-regulation and direct up-regulation by HAND2 transcriptional complexes is indicated in green. Broken grey lines direct protein-protein interactions. This graph represents the simplest possible scheme to illustrate the relevant direct interactions.
